St6galnac1 (MGI:MGI:1341826)
GO-CAM causal activity model. Organism: Mus musculus.

Annotated activities:
- St6galnac1 has alpha-N-acetylgalactosaminide alpha-2,6-sialyltransferase activity [PMID 10788794]
- St6galnac1 acts causally upstream of or within ganglioside biosynthetic process [PMID 10788794]
- St6galnac1 acts causally upstream of or within oligosaccharide biosynthetic process [PMID 10788794]
Other statements:
- St6galnac1 (located in membrane) [PMID 10788794]